Organism: Homo sapiens
Source: HGNC, mainclass

Members (5):
TSSK1B, TSSK2, TSSK3, TSSK4, TSSK6

Category: Testis specific serine kinase family